Organisms with evidence: Impatiens balsamina, Momordica charantia, Vernicia fordii
Source: PlantCyc 17.0

Reaction steps:
1. a [glycerolipid]-linoleate + dioxygen + a ferrocytochrome b5 + H+ => a [glycerolipid]-α-eleostearate + H2O + a ferricytochrome b5 (EC 1.14.19.33)
   enzyme: Δ12 fatty acid conjugase [Vernicia fordii], encoded by AfFADX; located in endoplasmic reticulum
   enzyme: Δ12 fatty acid conjugase [Impatiens balsamina], encoded by ImpFADX; evidence: PMID 10536026. Note: The seed oil of Impatiens balsamina is enriched in α-parinaric acid. An Impatiens balsamina FADX cDNA was isolated. Ectopic expression of the cDNA in yeast with exogenous supply of linoleic acid or linolenic acid led to the accumulation of α-eleostearic acid and α-parinaric acid, respectively. Transgenic soybean somatic embryo cells with the cDNA also accumulated the two conjugated fatty acids.
   enzyme: Δ12 fatty acid conjugase [Momordica charantia], encoded by MomoFADX; evidence: PMID 10536026. Note: The seed oil of Momordica charantia contains 65% (w/w) α-eleostearic acid. A Momordica charantia FADX cDNA was isolated. Ectopic expression of this cDNA in soybean somatic embryo cells led to the accumulation of α-eleostearic acid and α-parinaric acid.

Genes (3): AfFADX, ImpFADX, MomoFADX

Pathway name: α-eleostearate biosynthesis

Identifier: PWY-5375
Pathway class: Conjugated Fatty Acid Biosynthesis
Expected taxonomic range: Magnoliopsida
References: PMID 12481086, 10536026

Summary:
Seed oils of a few plant species are enriched in conjugated fatty aids, fatty acids containing conjugated or non-methylene-interrupted double bonds. These conjugated double bonds are introduced by "conjugases", divergent forms of FAD2 (oleic acid desaturase). Conjugases modify an existing double bond to produce the conjugated double bonds with or without introducing a new double bond. They use fatty acids bound to phosphatidylcholine as substrates, as has been shown for FAD2 enzymes. Because conjugated double bonds have high rates of oxidation, seed oils rich in conjugated double bonds are used commercially as drying agents in paints and varnishes. α-eleostearic acid (18:3Δ9cis,11trans,13trans) is a conjugated form of linolenic acid (18:3Δ9cis,12cis,15cis). It accounts for 80% (w/w) of tung oil. α-eleostearic acid is derived from linoleic acid (18:2Δ9cis,12cis) by a fatty acid conjugase which converts a cis Δ12 double bond into a conjugated trans-trans double bond system.
